Enrichment of MAPK signaling pathway
A Drosophila systems model of pentylenetetrazole induced locomotor plasticity responsive to antiepileptic drugs. Farhan Mohammad, et al. BMC Syst Biol. 2009;3:11-11. PMC2657775, F8

Enrichment of MAPK signaling pathway. Pink boxes indicate CG7583 extended network genes that overrepresent one or more GO processes. For details, see text.

Automatic matches of the figure's words to Drosophila melanogaster gene names (unchecked): Pa, tsl, tor, mTor, drk, Sos, Ras85D, hkb, csw, grk, boss, sev, Eye
